# 2,2',4,4'-Tetrahydroxybenzil
KEGG compound C15218
Also called: Bis(2,4-dihydroxyphenyl)ethanedione

Properties
  Formula: C14H10O6
  Exact mass: 274.0477
  Mol weight: 274.22

Cross-references
  PubChem: 17396215
  ChEBI: 79730
  KNApSAcK: C00018876
  J-GLOBAL: J1.174.832E
